A compound

[Properties]
* Formula: C18H21NO6
* Exact mass: 347.1369
* Mol weight: 347.36

[Classification]
* Phytochemical compounds > Alkaloids > Alkaloids derived from tryptophan and anthranilic acid > Quinoline alkaloids

Name of this compound: Evoxine
KEGG compound C10670
Also called: 2,3-Butanediol, 1-((4,8-dimethoxyfuro(2,3-b)quinolin-7-yl)oxy)-3-methyl-, (+)-

[Cross-references]
* CAS: 522-11-2
* PubChem: 12853
* KNApSAcK: C00002158
* NIKKAJI: J11.707B
